# PPP1R1C
Type: protein
Organism: Homo sapiens
Identifier: Q8WVI7
Protein name: Protein phosphatase 1 regulatory subunit 1C

Targets:
PPP1R1C down-regulates the activity of PP1 (protein family) by binding. PMID 18310074
PPP1R1C down-regulates the activity of PPP1CA by binding. PMID 18310074